BCRP7 (Homo sapiens): relations recorded in Comparative Toxicogenomics Database

BCRP7 is affected by zoledronic acid [PMID 24714768].